MNXR112861: R09438

Reaction: 4-Hydroxy-1-(3-pyridinyl)-1-butanone = 4-oxo-4-(pyridin-3-yl)butanoate
Not balanced or not checked.

The same reaction in each source database:
- KEGG R09438: 4-Hydroxy-1-(3-pyridinyl)-1-butanone <=> 3-Succinoylpyridine
- ModelSEED rxn16275 (R09438): 4-Hydroxy-1-(3-pyridinyl)-1-butanone = 3-Succinoylpyridine
